Kdo transfer to lipid IVA (Brucella) (MetaCyc pathway; reactions matched in BKMS-react)

- lipid IVA 3-deoxy-D-manno-octulosonic acid transferase (EC 2.4.99.12) [Escherichia coli K-12 waaA; Arabidopsis thaliana KDTA]: CMP-3-deoxy-beta-D-manno-octulosonate + lipid IVA (Brucella) = alpha-Kdo-(2rarr6)-lipid IVA (Brucella) + CMP + H+
   note: natural substrates
   ids: MetaCyc RXN2B4Q-54
- (Kdo)-lipid IVA 3-deoxy-D-manno-octulosonic acid transferase (EC 2.4.99.13) [Escherichia coli K-12 waaA; Arabidopsis thaliana KDTA]: CMP-3-deoxy-beta-D-manno-octulosonate + alpha-Kdo-(2rarr6)-lipid IVA (Brucella) = alpha-Kdo-(2->4)-alpha-Kdo-(2rarr6)-lipid IVA (Brucella) + CMP + H+
   note: natural substrates
   ids: MetaCyc RXN2B4Q-55
Gene names in square brackets are Swiss-Prot proteins with that EC number.